MNXR120214: reaction in the MetaNetX namespace

Reaction: 15,15-dimethyl-2-epi-fumiquinazoline A + a soluble [acyl-carrier protein] = a fumiquinazoline F-indoline-3'-ol-2'-2-aminoisobutanoyl-[acp]
Mass and charge balanced.

The same reaction in each source database:
- MetaCyc RXN-16586: a fumiquinazoline F-indoline-3'-ol-2'-2-aminoisobutanoyl-[acp] => 15,15-dimethyl-2-epi-fumiquinazoline A + a soluble [acyl-carrier protein]
